A lipid-related gene of Arabidopsis thaliana (LIPID MAPS Proteome Database).

GO function: hydrolase activity (IEA)
GO process: lipid catabolic process (IEA)
Domains: Alpha/Beta hydrolase fold; Fungal lipase-like domain; Mono/diacylglycerol_lipase_N

Together, these records describe AT4G00500, alpha/beta-Hydrolases superfamily protein (Arabidopsis thaliana).